# hsa-miR-1909-5p

Organism: Homo sapiens
Source: miRTarBase
Content: experimentally tested microRNA to target interactions; genes are those of the organism named

Weak evidence from CLASH, PMID 23622248 (4):
- CPZ (carboxypeptidase Z)
- GPT2 (glutamic--pyruvic transaminase 2)
- MKI67 (marker of proliferation Ki-67)
- SEC31A (SEC31 homolog A, COPII component)

Weak evidence from HITS-CLIP, PMID 19536157 (3):
AGPAT4 CERS4 SERP1

Weak evidence from HITS-CLIP, PMID 23313552 (1):
IGFBP3

Weak evidence from HITS-CLIP, PMID 23824327 (2):
NUDT16, GALNT2

Weak evidence from HITS-CLIP, PMID 27418678 (1):
- BTBD19 (BTB domain containing 19)

Weak evidence from PAR-CLIP, PMID 21572407 (3):
CDV3, HOXA5, TWF1

Weak evidence from PAR-CLIP, PMID 22012620 (7):
BMP2K, QKI, CBR1, SH3TC2, PLAG1, SPIN4, RAB8B

Weak evidence from PAR-CLIP, PMID 22100165 (6):
THSD4 TRIML2 CASP5 RP1L1 FBXW11 TSPAN14

Weak evidence from PAR-CLIP, PMID 23446348 (3):
- ASB11 (ankyrin repeat and SOCS box containing 11)
- PPP6R3 (protein phosphatase 6 regulatory subunit 3)
- SLC46A1 (solute carrier family 46 member 1)

Weak evidence from PAR-CLIP, PMID 23592263 (3):
- MAFK (MAF bZIP transcription factor K)
- CDKN1B (cyclin dependent kinase inhibitor 1B)
- YY1 (YY1 transcription factor)

Weak evidence from PAR-CLIP, PMID 24398324 (3):
TLK1 ZNG1A ZNG1E

Weak evidence from PAR-CLIP, PMID 27292025 (3):
YWHAB, SLC10A3, PCF11
